ERLIN2 (Homo sapiens): relations recorded in Comparative Toxicogenomics Database
This database curates links between chemicals and genes. Its gene-to-gene pairs are inferred by rule, often only because both genes are linked to the same chemical, so the cited papers may not show a direct effect.

ERLIN2 has its expression controlled by FGF2 [PMID 37664457]; INS [PMID 28628672].
ERLIN2 is affected by 3-isobutyl-1-methyl-7H-xanthine [PMID 28628672]; 4,4'-sulfonyldiphenol [PMID 34186270]; Arsenic [PMID 25304211]; Bisphenol B [PMID 34186270]; Cuprizon [PMID 34122009]; Licochalcone B [PMID 33647349]; N(alpha)-methyl-L-tryptophan [PMID 31054353]; aflatoxin B1 [PMID 27153756]; atrazine [PMID 22378314]; benzatropine [PMID 34122009]; benzo[a]pyrene [PMID 27901495]; bisphenol A [PMID 20678512, 33296240, 34186270, 37567409]; bisphenol F [PMID 28628672, 34186270]; bortezomib [PMID 20977926]; cadmium atom [PMID 35301059]; cobalt dichloride [PMID 19376846, 24386269]; crocidolite asbestos [PMID 29523930]; dexamethasone [PMID 28628672]; diazinon [PMID 22964155]; diethylstilbestrol [PMID 36621641]; genistein [PMID 16705744]; hydrogen peroxide [PMID 18951874]; indometacin [PMID 28628672]; ivermectin [PMID 32959892]; pentanal [PMID 26079696].
ERLIN2 is affected by silicon dioxide [PMID 25351596]; sodium arsenite [PMID 28589171]; sunitinib [PMID 31533062]; theophylline [PMID 18951874]; urethane [PMID 28818685]; valproic acid [PMID 25979313, 28001369].